REN: pathway-derived functional interactions
Reactome functional interaction network. Organism: Homo sapiens.

REN acts on [activation, catalysis] AGT.
REN is functionally linked, without direction, to [same complex] ATP6AP2.